Left side:
- a beta-D-Gal-(1->4)-beta-D-GlcNAc-(1->3)-[beta-D-GlcNAc-(1->6)]-beta-D-Gal-(1->4)-N-acetyl-beta-D-GlcNAc derivative [β-D-galactosyl-(1→4)-N-acetyl-β-D-glucosaminyl-(1→3)-[N-acetyl-β-D-glucosaminyl-(1→6)]-β-D-galactosyl-(1→4)-N-acetyl-β-D-glucosaminide]: CHEBI:138372; formula C36H60N3O26R, charge 0; SMILES *O[C@@H]1O[C@H](CO)[C@@H](O[C@@H]2O[C@H](CO[C@@H]3O[C@H](CO)[C@@H](O)[C@H](O)[C@H]3NC(C)=O)[C@H](O)[C@H](O[C@@H]3O[C@H](CO)[C@@H](O[C@@H]4O[C@H](CO)[C@H](O)[C@H](O)[C@H]4O)[C@H](O)[C@H]3NC(C)=O)[C@H]2O)[C@H](O)[C@H]1NC(C)=O
- UDP-alpha-D-galactose [UDP-α-D-galactose(2−)]: CHEBI:66914; formula C15H22N2O17P2, charge -2; SMILES O=c1ccn([C@@H]2O[C@H](COP(=O)([O-])OP(=O)([O-])O[C@H]3O[C@H](CO)[C@H](O)[C@H](O)[C@H]3O)[C@@H](O)[C@H]2O)c(=O)[nH]1
Right side:
- a beta-D-Gal-(1->4)-beta-D-GlcNAc-(1->3)-[beta-D-Gal-(1->4)-beta-D-GlcNAc-(1->6)]-beta-D-Gal-(1->4)-N-acetyl-beta-D-GlcNAc derivative [β-D-Gal-(1→4)-β-D-GlcNAc-(1→3)-[β-D-Gal-(1→4)-β-D-GlcNAc-(1→6)]-β-D-Gal-(1→4)-N-acetyl-β-D-GlcNAc derivative]: CHEBI:234088; formula C42H70N3O31R, charge 0; SMILES *O[C@@H]1O[C@H](CO)[C@@H](O[C@@H]2O[C@H](CO[C@@H]3O[C@H](CO)[C@@H](O[C@@H]4O[C@H](CO)[C@H](O)[C@H](O)[C@H]4O)[C@H](O)[C@H]3NC(C)=O)[C@H](O)[C@H](O[C@@H]3O[C@H](CO)[C@@H](O[C@@H]4O[C@H](CO)[C@H](O)[C@H](O)[C@H]4O)[C@H](O)[C@H]3NC(C)=O)[C@H]2O)[C@H](O)[C@H]1NC(C)=O
- UDP [UDP(3−)]: CHEBI:58223; formula C9H11N2O12P2, charge -3; SMILES O=c1ccn([C@@H]2O[C@H](COP(=O)([O-])OP(=O)([O-])[O-])[C@@H](O)[C@H]2O)c(=O)[nH]1
- H(+) [hydron]: CHEBI:15378; formula H, charge 1; SMILES [H+]
Reaction SMILES (left to right): *O[C@@H]1O[C@H](CO)[C@@H](O[C@@H]2O[C@H](CO[C@]3([H])O[C@H](CO)[C@@H](O)[C@H](O)[C@H]3NC(C)=O)[C@H](O)[C@H](O[C@@H]3O[C@H](CO)[C@@H](O[C@@H]4O[C@H](CO)[C@H](O)[C@H](O)[C@H]4O)[C@H](O)[C@H]3NC(C)=O)[C@H]2O)[C@H](O)[C@H]1NC(C)=O.O=C1C=CN([C@@H]2O[C@H](COP(=O)([O-])OP(=O)([O-])O[C@H]3O[C@H](CO)[C@H](O)[C@H](O)[C@H]3O)[C@@H](O)[C@H]2O)C(=O)N1>>*O[C@@H]1O[C@H](CO)[C@@H](O[C@@H]2O[C@H](CO[C@]3([H])O[C@H](CO)[C@@H](O[C@@H]4O[C@H](CO)[C@H](O)[C@H](O)[C@H]4O)[C@H](O)[C@H]3NC(C)=O)[C@H](O)[C@H](O[C@@H]3O[C@H](CO)[C@@H](O[C@@H]4O[C@H](CO)[C@H](O)[C@H](O)[C@H]4O)[C@H](O)[C@H]3NC(C)=O)[C@H]2O)[C@H](O)[C@H]1NC(C)=O.O=C1C=CN([C@@H]2O[C@H](COP(=O)([O-])OP(=O)([O-])[O-])[C@@H](O)[C@H]2O)C(=O)N1.[H+]
Status: approved, chemically balanced.

Literature: PMID:37909475

These participants make up RHEA:84999: a beta-D-Gal-(1->4)-beta-D-GlcNAc-(1->3)-[beta-D-GlcNAc-(1->6)]-beta-D-Gal-(1->4)-N-acetyl-beta-D-GlcNAc derivative + UDP-alpha-D-galactose = a beta-D-Gal-(1->4)-beta-D-GlcNAc-(1->3)-[beta-D-Gal-(1->4)-beta-D-GlcNAc-(1->6)]-beta-D-Gal-(1->4)-N-acetyl-beta-D-GlcNAc derivative + UDP + H(+)
Gene Ontology function: GO:0003831 beta-N-acetylglucosaminylglycopeptide beta-1,4-galactosyltransferase activity
Cross-references: MetaCyc RXN-15278
Specific form of: an N-acetyl-beta-D-glucosaminyl derivative + UDP-alpha-D-galactose = a beta-D-galactosyl-(1->4)-N-acetyl-beta-D-glucosaminyl derivative + UDP + H(+) (RHEA:22932)
